Cobalt-precorrin 3 + S-Adenosyl-L-methionine <=> Cobalt-precorrin 4 + S-Adenosyl-L-homocysteine
KEGG reaction R05809

Equation
Cobalt-precorrin 3 + S-Adenosyl-L-methionine <=> Cobalt-precorrin 4 + S-Adenosyl-L-homocysteine

Compounds
* S-Adenosyl-L-methionine (C00019, C15H22N6O5S)
* S-Adenosyl-L-homocysteine (C00021, C14H20N6O5S)
* Cobalt-precorrin 3 (C11539, C43H48CoN4O16)
* Cobalt-precorrin 4 (C11540, C44H50CoN4O16)

Substrate-product pairs
* S-Adenosyl-L-methionine / S-Adenosyl-L-homocysteine (RC00003)
* Cobalt-precorrin 3 / Cobalt-precorrin 4 (RC03471)

Pathways
* Metabolic pathways (map01100)

Enzymes
* precorrin-3B C17-methyltransferase (EC 2.1.1.131)

Orthologs
* precorrin-3B C17-methyltransferase / cobalt-factor III methyltransferase (cobJ, cbiH, K05934)
* precorrin-2 C20-methyltransferase / precorrin-3B C17-methyltransferase (cobIJ, K13540)
* cobalt-precorrin 5A hydrolase / cobalt-factor III methyltransferase / precorrin-3B C17-methyltransferase (cbiGH-cobJ, K13541)

Comment
* multi-step reaction

Cross-references
* RHEA: 26276
